Organism: Staphylococcus aureus (strain NCTC 8325 / PS 47)

Member: Pyridoxal 5'-phosphate synthase subunit PdxS, gene pdxS (SAOUHSC_00499), UniProt Q2G0Q1, EC 4.3.3.6
  aldehydo-D-ribose 5-phosphate + D-glyceraldehyde 3-phosphate + L-glutamine = pyridoxal 5'-phosphate + L-glutamate + phosphate + 3 H2O + H(+) [RHEA:31507]
  Evidence for the pathway: by sequence model
Member: Pyridoxal 5'-phosphate synthase subunit PdxT, gene pdxT (SAOUHSC_00500), UniProt Q2G0Q0, EC 4.3.3.6, 3.5.1.2
  aldehydo-D-ribose 5-phosphate + D-glyceraldehyde 3-phosphate + L-glutamine = pyridoxal 5'-phosphate + L-glutamate + phosphate + 3 H2O + H(+) [RHEA:31507]
  L-glutamine + H2O = L-glutamate + NH4(+) [RHEA:15889]
  Evidence for the pathway: by sequence model

Pathway: pyridoxal 5'-phosphate biosynthesis (cofactor biosynthesis) in Staphylococcus aureus (strain NCTC 8325 / PS 47).
